Organism: Vibrio harveyi ATCC BAA-1116
Source: RegPrecise 3
Regulator type: Transcription factor
Regulation mode: activator (repressor)
Size: 8 genes in 3 operons
Method: comparative genomics reconstruction; positions are relative to the first gene's start codon

Regulated operons:
Operon copA-copG
  Site: ACCTTCCCCTTGCAGGAAGGT at -57 (score 5.6)
  copA (VIBHAR_01268): Copper-translocating P-type ATPase (EC 3.6.3.4)
  copG (VIBHAR_01267): Predicted metal-binding protein
Operon PF00034
  Site: AGCTTCCCCTAAGGGGAAGCT at -64 (score 5.7)
  PF00034 (VIBHAR_05667): Cytochrome c553
Operon VCA0262-cusC-cusB-cusA-cusF
  Site: ACCTTCCCCTAAGGTTAACCT at -58 (score 5)
  VCA0262 (VIBHAR_06363): Conserved hypothetical protein
  cusC (VIBHAR_06364): Heavy metal RND efflux outer membrane protein, CzcC family
  cusB (VIBHAR_06365): Cobalt/zinc/cadmium efflux RND transporter, membrane fusion protein, CzcB family
  cusA (VIBHAR_06366): Cation efflux system protein CusA, transmembrane protein
  cusF (VIBHAR_06367): putative blue copper protein

Regulon: CueR regulon
Biological process: Copper resistance
Effector: Copper ion, (Cu+)
Regulator family: MerR
Regulator locus tag: VIBHAR_06131
Regulog: CueR - Vibrionales
